Left side:
- jasmonate [jasmonate(1−)]: CHEBI:58431; formula C12H17O3, charge -1; SMILES CC/C=C\C[C@H]1C(=O)CC[C@@H]1CC(=O)[O-]
- 2-oxoglutarate [2-oxoglutarate(2−)]: CHEBI:16810; formula C5H4O5, charge -2; SMILES O=C([O-])CCC(=O)C(=O)[O-]
- O2 [dioxygen]: CHEBI:15379; formula O2, charge 0; SMILES O=O
Right side:
- (1R,2R)-12-hydroxyjasmonate [12-hydroxyjasmonate]: CHEBI:132022; formula C12H17O4, charge -1; SMILES O=C([O-])C[C@H]1CCC(=O)[C@@H]1C/C=C\CCO
- succinate [succinate(2−)]: CHEBI:30031; formula C4H4O4, charge -2; SMILES O=C([O-])CCC(=O)[O-]
- CO2 [carbon dioxide]: CHEBI:16526; formula CO2, charge 0; SMILES O=C=O
Reaction SMILES (left to right): CC/C=C\C[C@H]1C(=O)CC[C@@H]1CC(=O)[O-].O=C([O-])CCC(=O)C(=O)[O-].O=O>>O=C([O-])C[C@H]1CCC(=O)[C@@H]1C/C=C\CCO.O=C([O-])CCC(=O)[O-].O=C=O
Status: approved, chemically balanced.

Enzymes curated in Swiss-Prot (4 proteins, 1 organisms):
- Arabidopsis thaliana (Mouse-ear cress): JOX4, Jasmonate-induced oxygenase 4 (O80449; physiological direction left-to-right; experimental; PMID:28559313, PMID:28760569); JOX2, Jasmonate-induced oxygenase 2 (Q9FFF6; physiological direction left-to-right; experimental; PMID:28559313, PMID:28760569, PMID:33516967); JOX3, Jasmonate-induced oxygenase 3 (Q9LY48; physiological direction left-to-right; experimental; PMID:28559313, PMID:28760569); JOX1, Jasmonate-induced oxygenase 1 (Q9SRM3; physiological direction left-to-right; experimental; PMID:28559313)

Literature: PMID:33516967, PMID:28559313, PMID:28760569

These participants make up RHEA:67144: jasmonate + 2-oxoglutarate + O2 = (1R,2R)-12-hydroxyjasmonate + succinate + CO2
Gene Ontology function: GO:0120091 jasmonic acid hydrolase activity
